(2E)-5-methylhexenoyl-[ACP] (cpd42636) in ModelSEED biochemistry

Formed in:
- (3R)-hydroxy-5-methylhexanoyl-[ACP] <=> H2O + (2E)-5-methylhexenoyl-[ACP] (rxn53831)
Consumed in:
- NADH + H+ + (2E)-5-methylhexenoyl-[ACP] <=> NAD + 5-methyl-hexanoyl-ACP (rxn53830)